a phytosphingosine (cpd44893) in ModelSEED biochemistry

formula C18H39NO3R, charge 1; SMILES *CCCCCCCCCCCCCC[C@@H](O)[C@@H](O)[C@@H]([NH3+])CO

Synonyms: a phytosphingenine

MetaCyc Phytosphingosines

Formed in:
- H2O + Alpha-hydroxyphytoceramides <=> 2R-HYDROXY-FATTY-ACIDS + a phytosphingosine (rxn57069)
- H2O + a very-long-chain (2'R)-2'-hydroxy-phytoceramide <=> a very-long-chain (2R)-2-hydroxy fatty acid + a phytosphingosine (rxn59062)
Consumed in:
- VERY-LONG-CHAIN-FATTY-ACYL-COA + a phytosphingosine <=> CoA + H+ + a very-long-chain phytoceramide (rxn58362)
- ATP + a phytosphingosine <=> ADP + H+ + a phytosphingosine 1-phosphate (rxn59509)